RHEA:55876: apo-[aequorin] + coelenterazine = apo-[aequorin]--coelenterazine

Participants:
- apo-[aequorin]: GENERIC:14802; reactive part an L-alpha amino acid residue (CHEBI:83228)
- coelenterazine [Oplophorus luciferin]: CHEBI:2311; formula C26H21N3O3, charge 0; SMILES O=c1c(Cc2ccc(O)cc2)nc2c(Cc3ccccc3)[nH]c(-c3ccc(O)cc3)cn1-2
- apo-[aequorin]--coelenterazine: GENERIC:14803; reactive part coelenterazine (CHEBI:2311); reactive part an L-alpha amino acid residue (CHEBI:83228)
Reaction SMILES (left to right): *N[C@@H](*)C(*)=O.O=C1C(CC2=CC=C(O)C=C2)=N/C2=C(\CC3=CC=CC=C3)N/C(C3=CC=C(O)C=C3)=C\N12>>O=C1C(CC2=CC=C(O)C=C2)=N/C2=C(\CC3=CC=CC=C3)N/C(C3=CC=C(O)C=C3)=C\N12.*N[C@@H](*)C(*)=O
Status: approved, chemically balanced.
Cross-references: MetaCyc RXN-18861

Literature: PMID:3858813, PMID:4151620, PMID:10830969, PMID:15689515
